PI3K Pathway in B Cell Metabolism
The PI3K Pathway in B Cell Metabolism. Julia Jellusova, et al. Crit Rev Biochem Mol Biol. ;51(5):359-378. PMC5139348, F1

Akt is one of the main effector molecules downstream of PI3K and regulates various metabolic processes by phosphorylating enzymes such as ACLY, which is needed for lipid synthesis, or HK2 and PFK2, which are involved in glycolysis. Akt can also indirectly affect cell metabolism by regulating the activity of mTORC1 or GSK3.

Text mining of the figure suggests these Homo sapiens genes: BCR, IL4R, CD40, PTEN, ACLY, PDK1, FOXO1, TSC2, TSC1, HK2
Text mining of the figure suggests these Mus musculus genes: Bcr, Cd40, Pten, Acly, Pdk1, Mtor, Rictor, Foxo1, Tsc2, Tsc1, Hk2
